A KEGG ortholog group

Reactions catalysed:
3-Oxo-5,6-dehydrosuberyl-CoA semialdehyde + NADP+ + H2O <=> 3-Oxo-5,6-dehydrosuberyl-CoA + NADPH + H+ (R09820)
2-Oxepin-2(3H)-ylideneacetyl-CoA + H2O <=> 3-Oxo-5,6-dehydrosuberyl-CoA semialdehyde (R09836)

Pathways:
Phenylalanine metabolism (map00360)
Metabolic pathways (map01100)
Microbial metabolism in diverse environments (map01120)

Modules:
Phenylacetate degradation, phenylaxetate => acetyl-CoA/succinyl-CoA (M00878)

Functional classification:
Enzymes > 1. Oxidoreductases > 1.2  Acting on the aldehyde or oxo group of donors > 1.2.1  With NAD+ or NADP+ as acceptor > 1.2.1.91  3-oxo-5,6-dehydrosuberyl-CoA semialdehyde dehydrogenase
Enzymes > 3. Hydrolases > 3.3  Acting on ether bonds > 3.3.2  Ether hydrolases > 3.3.2.12  oxepin-CoA hydrolase

The ortholog described above: oxepin-CoA hydrolase / 3-oxo-5,6-dehydrosuberyl-CoA semialdehyde dehydrogenase
KEGG ortholog K02618
Symbol: paaZ
EC: 3.3.2.12, 1.2.1.91

Genes in model organisms:
Escherichia coli K-12 MG1655: paaZ

Cross-references:
COG: COG1012 COG2030

References:
Ferrandez A et al. Catabolism of phenylacetic acid in Escherichia coli. Characterization of a new aerobic hybrid pathway. J Biol Chem 273:25974-86 (1998) PMID:9748275
Teufel R et al. Bacterial phenylalanine and phenylacetate catabolic pathway revealed. Proc Natl Acad Sci U S A 107:14390-5 (2010) doi:10.1073/pnas.1005399107
Teufel R et al. Studies on the mechanism of ring hydrolysis in phenylacetate degradation: a metabolic branching point. J Biol Chem 286:11021-34 (2011) doi:10.1074/jbc.M110.196667
